Pathway figure: Mevalonate-derived quinonemethide triterpenoid from in vitro roots of Peritassa laevigata and their localization in root tissue by MALDI imaging
Paper: Mevalonate-derived quinonemethide triterpenoid from in vitro roots of Peritassa laevigata and their localization in root tissue by MALDI imaging. Edieidia S. Pina, et al. Sci Rep. 2016;6:22627. PMC4778575, F2
Automatic matches of the figure's words to Homo sapiens gene names (unchecked): ATP8A2, DECR1, CLCN7, HOPX, CYP2B6

Caption: . Biosynthetic studies using 1-13C-D-glucose as precursor showed that the biosynthesis of quinonemethide triterpenoids 1 and 2 proceeds via mevalonate pathway.
